# BW-A1433
Type: synthetic organic

Targets:
- A2B receptor [ADORA2B] (antagonist; pKi 7.3; human; PMID 10496952)
- A3 receptor [ADORA3] (antagonist; pKi 7.3; human; PMID 8234299)
- A3 receptor [Adora3] (antagonist; pKi 7.4; rat; PMID 7929142)